Lipopolysaccharides (part 9 of 14)
Rattus norvegicus, Comparative Toxicogenomics Database, MeSH D008070

- Resveratrol inhibits the reaction [[Lipopolysaccharides results in increased expression of PTGS2 protein] which results in increased chemical synthesis of Dinoprostone] (PMID 17651055)
- [rofecoxib results in decreased activity of PTGS2 protein] which results in decreased susceptibility to Lipopolysaccharides (PMID 11321505)
- SD 1029 inhibits the reaction [MW167 inhibits the reaction [Lipopolysaccharides results in increased secretion of PTGS2 protein]] (PMID 37671635)
- Sevoflurane inhibits the reaction [Lipopolysaccharides results in increased expression of PTGS2 mRNA] (PMID 32147387)
- Sevoflurane inhibits the reaction [Lipopolysaccharides results in increased expression of PTGS2 protein] (PMID 32147387)
- STAT1 inhibits the reaction [Sevoflurane inhibits the reaction [Lipopolysaccharides results in increased expression of PTGS2 mRNA]] (PMID 32147387)
- STAT1 inhibits the reaction [Sevoflurane inhibits the reaction [Lipopolysaccharides results in increased expression of PTGS2 protein]] (PMID 32147387)
- Tea inhibits the reaction [Lipopolysaccharides results in increased expression of PTGS2 mRNA] (PMID 20069278)
- Tea promotes the reaction [alfacalcidol inhibits the reaction [Lipopolysaccharides results in increased expression of PTGS2 mRNA]] (PMID 20069278)
- tin protoporphyrin IX inhibits the reaction [Dipyridamole inhibits the reaction [Lipopolysaccharides results in increased expression of PTGS2 protein]] (PMID 20940016)
- Trazodone inhibits the reaction [Lipopolysaccharides results in increased expression of PTGS2 protein] (PMID 17637181)
- triptolide inhibits the reaction [Lipopolysaccharides results in increased expression of PTGS2 mRNA] (PMID 21717513)
- triptolide inhibits the reaction [Lipopolysaccharides results in increased expression of PTGS2 protein] (PMID 21717513)
- wuzi yanzong analog inhibits the reaction [Lipopolysaccharides results in increased expression of PTGS2 protein] (PMID 21893401)
- wuzi yanzong analog inhibits the reaction [[Lipopolysaccharides results in increased expression of PTGS2 protein] which results in increased chemical synthesis of Dinoprostone] (PMID 21893401)
- Yohimbine inhibits the reaction [Lipopolysaccharides results in increased expression of PTGS2 protein] (PMID 17637181)
- Ranitidine promotes the reaction [Lipopolysaccharides results in increased expression of PVR mRNA] (PMID 16415329)
- [Lipopolysaccharides co-treated with Adenosine Triphosphate] results in increased expression of PYCARD protein (PMID 35962723)
- [Zearalenone co-treated with Lipopolysaccharides] results in increased expression of PYCARD protein (PMID 31586597)
- Heparin inhibits the reaction [[Lipopolysaccharides co-treated with Ranitidine] results in increased expression of RAC1 mRNA] (PMID 16401727)
- [Lipopolysaccharides co-treated with Ranitidine] results in increased expression of RAC1 mRNA (PMID 16401727)
- [Lipopolysaccharides results in increased activity of RAF1 protein] which results in decreased secretion of Nitric Oxide (PMID 19039081)
- Methylmercury Compounds inhibits the reaction [Lipopolysaccharides results in increased activity of RAF1 protein] (PMID 19039081)
- SB 203580 inhibits the reaction [Lipopolysaccharides results in increased expression of REG3G mRNA] (PMID 27798352)
- Acetylcysteine inhibits the reaction [Lipopolysaccharides affects the localization of REL protein] (PMID 11970852)
- Buthionine Sulfoximine inhibits the reaction [Lipopolysaccharides affects the localization of REL protein] (PMID 11970852, 12433058)
- Carmustine inhibits the reaction [Lipopolysaccharides affects the localization of REL protein] (PMID 11970852, 12433058)
- pyrrolidine dithiocarbamic acid inhibits the reaction [Lipopolysaccharides affects the localization of REL protein] (PMID 11970852)
- 1,3-bis(4-hydroxyphenyl)-4-methyl-5-(4-(2-piperidinylethoxy)phenol)-1H-pyrazole inhibits the reaction [notoginsenoside R1 inhibits the reaction [Lipopolysaccharides results in increased phosphorylation of and affects the localization of RELA protein]] (PMID 25738436)
- 17-(dimethylaminoethylamino)-17-demethoxygeldanamycin inhibits the reaction [Lipopolysaccharides results in increased phosphorylation of RELA protein] (PMID 27224288)
- 2-butenal inhibits the reaction [Lipopolysaccharides results in increased activity of RELA protein] (PMID 23000924)
- 4-(3-(2-propyl-3-hydroxy-4-acetyl)phenoxy)propyloxyphenoxy acetic acid inhibits the reaction [Lipopolysaccharides results in increased activity of RELA protein] (PMID 15721863)
- 5,7-dihydroxy-6-methoxy-2-phenylchromen-4-one inhibits the reaction [Lipopolysaccharides results in increased phosphorylation of RELA protein] (PMID 26694894)
- Acetylcysteine inhibits the reaction [Lipopolysaccharides affects the localization of RELA protein] (PMID 11970852)
- [Aminoimidazole Carboxamide analog co-treated with Lipopolysaccharides] results in increased expression of RELA protein (PMID 19853624)
- Aminoimidazole Carboxamide analog inhibits the reaction [Lipopolysaccharides results in increased expression of RELA protein] (PMID 19853624)
- Buthionine Sulfoximine inhibits the reaction [Lipopolysaccharides affects the localization of RELA protein] (PMID 11970852, 12433058)
- Carmustine inhibits the reaction [Lipopolysaccharides affects the localization of RELA protein] (PMID 11970852, 12433058)
- [Chlorpyrifos co-treated with Lipopolysaccharides] results in increased phosphorylation of RELA protein (PMID 30236991)
- Clenbuterol affects the reaction [Lipopolysaccharides affects the localization of RELA protein] (PMID 15710352)
- Curcumin inhibits the reaction [Lipopolysaccharides affects the localization of RELA protein] (PMID 20885979)
- Curcumin inhibits the reaction [Lipopolysaccharides results in increased activity of RELA protein] (PMID 16934299)
- Curcumin inhibits the reaction [Lipopolysaccharides results in increased phosphorylation of RELA protein] (PMID 35549587)
- Cysteine analog inhibits the reaction [Lipopolysaccharides results in increased phosphorylation of and results in increased activity of RELA protein] (PMID 21308383)
- Dexmedetomidine inhibits the reaction [Lipopolysaccharides results in increased expression of and results in increased phosphorylation of RELA protein] (PMID 29723264)
- dorsomorphin inhibits the reaction [Lipopolysaccharides results in increased expression of RELA protein] (PMID 19853624)
- Drugs, Chinese Herbal inhibits the reaction [Lipopolysaccharides results in increased expression of RELA protein] (PMID 34874107)
- Formaldehyde inhibits the reaction [Lipopolysaccharides results in increased expression of RELA protein] (PMID 25845602)
- Hydrogen inhibits the reaction [[Chlorpyrifos co-treated with Lipopolysaccharides] results in increased phosphorylation of RELA protein] (PMID 30236991)
- Isoproterenol affects the reaction [Lipopolysaccharides affects the localization of RELA protein] (PMID 15710352)
- [kaempferol affects the reaction [Lipopolysaccharides co-treated with TNF protein]] which results in increased expression of RELA mRNA (PMID 36049518)
- [kaempferol inhibits the reaction [Lipopolysaccharides co-treated with TNF protein]] which results in increased phosphorylation of RELA protein (PMID 36049518)
- [Lipopolysaccharides co-treated with TNF protein] results in increased expression of RELA mRNA (PMID 36049518)
- [Lipopolysaccharides co-treated with TNF protein] results in increased phosphorylation of RELA protein (PMID 36049518)
- Lipopolysaccharides inhibits the reaction [Omeprazole inhibits the reaction [Cisplatin results in increased phosphorylation of RELA protein]] (PMID 32418911)
- Lipopolysaccharides promotes the reaction [Oxygen deficiency results in increased expression of RELA protein] (PMID 23082119)
- Lipopolysaccharides results in increased expression of and results in increased phosphorylation of RELA protein (PMID 29723264, 35279615, 39083929)
- Lipopolysaccharides results in increased localization of and results in increased activity of RELA protein (PMID 17651055)
- Lipopolysaccharides results in increased phosphorylation of and affects the localization of RELA protein (PMID 25738436)
- Lipopolysaccharides results in increased phosphorylation of and results in increased activity of RELA protein (PMID 21308383, 21717513)
- loganin inhibits the reaction [Lipopolysaccharides results in increased expression of and results in increased phosphorylation of RELA protein] (PMID 35279615)
- morroniside inhibits the reaction [Lipopolysaccharides results in increased expression of and results in increased phosphorylation of RELA protein] (PMID 35279615)
- nitroflurbiprofen inhibits the reaction [Lipopolysaccharides results in increased activity of RELA protein] (PMID 16491094)
- notoginsenoside R1 inhibits the reaction [Lipopolysaccharides results in increased phosphorylation of and affects the localization of RELA protein] (PMID 25738436)
- Organoselenium Compounds inhibits the reaction [Lipopolysaccharides results in increased activity of RELA protein] (PMID 18538761)
- oxymatrine inhibits the reaction [Lipopolysaccharides results in increased localization of RELA protein] (PMID 23568217)
- pifithrin inhibits the reaction [Lipopolysaccharides results in increased expression of RELA protein] (PMID 12665479)
- platycodin D inhibits the reaction [Lipopolysaccharides results in increased phosphorylation of RELA protein] (PMID 29375565)
- prolinedithiocarbamate inhibits the reaction [Lipopolysaccharides promotes the reaction [Oxygen deficiency results in increased expression of RELA protein]] (PMID 23082119)
- protosappanin A inhibits the reaction [Lipopolysaccharides results in increased activity of RELA protein] (PMID 23840445)
- pyrrolidine dithiocarbamic acid inhibits the reaction [Lipopolysaccharides affects the localization of RELA protein] (PMID 11970852)
- Resveratrol inhibits the reaction [Lipopolysaccharides results in increased localization of and results in increased activity of RELA protein] (PMID 17651055)
- Rosiglitazone inhibits the reaction [Lipopolysaccharides results in increased expression of RELA protein] (PMID 21247645)
- SB 203580 inhibits the reaction [Lipopolysaccharides affects the localization of RELA protein] (PMID 20885979)
- T0901317 inhibits the reaction [Lipopolysaccharides results in increased expression of RELA protein] (PMID 21939782)
- Triglycerides promotes the reaction [Lipopolysaccharides results in increased activity of RELA protein] (PMID 18710323)
- triptolide inhibits the reaction [Lipopolysaccharides results in increased phosphorylation of and results in increased activity of RELA protein] (PMID 21717513)
- Vitamin K deficiency promotes the reaction [Lipopolysaccharides results in increased phosphorylation of RELA protein] (PMID 21894328)
- Acetylcysteine inhibits the reaction [Lipopolysaccharides affects the localization of RELB protein] (PMID 11970852)
- Buthionine Sulfoximine inhibits the reaction [Lipopolysaccharides affects the localization of RELB protein] (PMID 11970852, 12433058)
- Carmustine inhibits the reaction [Lipopolysaccharides affects the localization of RELB protein] (PMID 11970852, 12433058)
- pyrrolidine dithiocarbamic acid inhibits the reaction [Lipopolysaccharides affects the localization of RELB protein] (PMID 11970852)
- Ranitidine promotes the reaction [Lipopolysaccharides results in increased expression of RGS2 mRNA] (PMID 16415329)
- Ranitidine promotes the reaction [Lipopolysaccharides results in increased expression of RGS4 mRNA] (PMID 16415329)
- 5,7-dihydroxy-6-methoxy-2-phenylchromen-4-one inhibits the reaction [Lipopolysaccharides results in decreased expression of and results in decreased activity of RHOA protein] (PMID 26694894)
- Lipopolysaccharides results in decreased expression of and results in decreased activity of RHOA protein (PMID 26694894)
- Rosiglitazone inhibits the reaction [Lipopolysaccharides results in increased phosphorylation of RHOA protein] (PMID 21247645)
- Simvastatin inhibits the reaction [Lipopolysaccharides results in increased expression of RHOA] (PMID 19024099)
- [5,7-dihydroxy-6-methoxy-2-phenylchromen-4-one co-treated with Lipopolysaccharides] results in increased phosphorylation of ROCK2 protein (PMID 26694894)
- [cyclo(Trp-Asp-Pro-Val-Leu) co-treated with BQ 788] inhibits the reaction [[5,7-dihydroxy-6-methoxy-2-phenylchromen-4-one co-treated with Lipopolysaccharides] results in increased phosphorylation of ROCK2 protein] (PMID 26694894)
- Apigenin inhibits the reaction [Lipopolysaccharides results in increased expression of S1PR1 protein] (PMID 25557508)
- Apigenin inhibits the reaction [Lipopolysaccharides results in increased expression of S1PR2 protein] (PMID 25557508)
- Apigenin inhibits the reaction [Lipopolysaccharides results in increased expression of S1PR3 protein] (PMID 25557508)
- ethyl 6-(N-(2-chloro-4-fluorophenyl)sulfamoyl)cyclohex-1-ene-1-carboxylate inhibits the reaction [Lipopolysaccharides results in increased expression of SCAP protein] (PMID 33677747)
- Caffeine inhibits the reaction [Lipopolysaccharides results in increased expression of SCARB1 mRNA] (PMID 29958987)
- Caffeine inhibits the reaction [Lipopolysaccharides results in increased expression of SCARB1 protein] (PMID 29958987)
- Lipofundin inhibits the reaction [Lipopolysaccharides results in increased expression of SELP protein] (PMID 16804125)
- 17-(dimethylaminoethylamino)-17-demethoxygeldanamycin inhibits the reaction [Lipopolysaccharides results in increased expression of SERPINE1 protein] (PMID 27224288)
- Heparin inhibits the reaction [Ranitidine promotes the reaction [Lipopolysaccharides results in increased expression of SERPINE1 protein]] (PMID 16401727)
- Heparin promotes the reaction [[Famotidine co-treated with Lipopolysaccharides] results in increased expression of SERPINE1 protein] (PMID 16401727)
- [Lipopolysaccharides co-treated with Ranitidine] results in increased expression of SERPINE1 mRNA (PMID 16401727)
- Pentoxifylline inhibits the reaction [Ranitidine promotes the reaction [Lipopolysaccharides results in increased expression of SERPINE1 protein]] (PMID 17698507)
- Ranitidine promotes the reaction [Lipopolysaccharides results in increased expression of SERPINE1 mRNA] (PMID 16415329)
- Ranitidine promotes the reaction [Lipopolysaccharides results in increased expression of SERPINE1 protein] (PMID 17698507)
- N-(1,2,3,5,6,7-hexahydro-S-indacen-4-ylcarbamoyl)-4-(2-hydroxy-2-propanyl)-2-furansulfonamide inhibits the reaction [[sodium arsenite co-treated with Lipopolysaccharides] results in increased expression of SERPINH1 protein] (PMID 35963424)
- SERPINH1 protein promotes the reaction [[sodium arsenite co-treated with Lipopolysaccharides] results in increased expression of TIMP1 mRNA] (PMID 35963424)
- [sodium arsenite co-treated with Lipopolysaccharides] results in increased expression of SERPINH1 mRNA (PMID 35963424)
- [sodium arsenite co-treated with Lipopolysaccharides] results in increased expression of SERPINH1 protein (PMID 35963424)
- Protein Kinase Inhibitors inhibits the reaction [Lipopolysaccharides results in decreased expression of SFTPC protein] (PMID 28070109)
- pyrrolidine dithiocarbamic acid inhibits the reaction [Lipopolysaccharides results in decreased expression of SFTPC protein] (PMID 28070109)
- [Lipopolysaccharides co-treated with Ranitidine] results in decreased expression of SHANK3 mRNA (PMID 16415329)
- [Lipopolysaccharides co-treated with Ranitidine] results in increased expression of SIK1 mRNA (PMID 16415329)
- Ranitidine promotes the reaction [Lipopolysaccharides results in increased expression of SIK1 mRNA] (PMID 16415329)
- Resveratrol inhibits the reaction [[Tobacco Smoke Pollution co-treated with Lipopolysaccharides] results in decreased expression of SIRT1 mRNA] (PMID 24289075)
- Resveratrol inhibits the reaction [[Tobacco Smoke Pollution co-treated with Lipopolysaccharides] results in decreased expression of SIRT1 protein] (PMID 24289075)
- [Tobacco Smoke Pollution co-treated with Lipopolysaccharides] results in decreased expression of SIRT1 mRNA (PMID 24289075)
- [Tobacco Smoke Pollution co-treated with Lipopolysaccharides] results in decreased expression of SIRT1 protein (PMID 24289075)
- Curcumin inhibits the reaction [[Lipopolysaccharides co-treated with Tobacco Smoke Pollution] results in decreased expression of SIRT3 mRNA] (PMID 28951138)
- Curcumin inhibits the reaction [[Lipopolysaccharides co-treated with Tobacco Smoke Pollution] results in decreased expression of SIRT3 protein] (PMID 28951138)
- [Lipopolysaccharides co-treated with Tobacco Smoke Pollution] results in decreased expression of SIRT3 mRNA (PMID 28951138)
- [Lipopolysaccharides co-treated with Tobacco Smoke Pollution] results in decreased expression of SIRT3 protein (PMID 28951138)
- Lipopolysaccharides inhibits the reaction [Rutin results in increased expression of SLAMF1 protein] (PMID 28693884)
- Dexamethasone inhibits the reaction [Lipopolysaccharides results in decreased expression of SLC10A1 mRNA] (PMID 15205389)
- [Lipopolysaccharides co-treated with Ranitidine] results in increased expression of SLC16A6 mRNA (PMID 16415329)
- [Lipopolysaccharides co-treated with Ranitidine] results in increased expression of SLC20A1 mRNA (PMID 16415329)
- Dexamethasone inhibits the reaction [Lipopolysaccharides results in decreased expression of SLC22A1 mRNA] (PMID 15205389)
- Ranitidine promotes the reaction [Lipopolysaccharides results in increased expression of SLC2A1 mRNA] (PMID 16415329)
- [Valproic Acid co-treated with Lipopolysaccharides] results in decreased expression of SLC2A1 protein (PMID 16902764)
- Ranitidine promotes the reaction [Lipopolysaccharides results in increased expression of SLC38A2 mRNA] (PMID 16415329)
- Heparin inhibits the reaction [[Lipopolysaccharides co-treated with Ranitidine] results in increased expression of SLC5A3 mRNA] (PMID 16401727)
- [Lipopolysaccharides co-treated with Ranitidine] results in increased expression of SLC5A3 mRNA (PMID 16401727)
- Berberine affects the reaction [Lipopolysaccharides affects the expression of SLC6A19 mRNA] (PMID 21073932)
- Berberine affects the reaction [Lipopolysaccharides affects the expression of SLC6A19 protein] (PMID 21073932)
- Dexamethasone inhibits the reaction [Lipopolysaccharides results in decreased expression of SLCO1A1 mRNA] (PMID 15205389)
- Dexamethasone inhibits the reaction [Lipopolysaccharides results in decreased expression of SLCO1A4 mRNA] (PMID 15205389)
- Heparin inhibits the reaction [[Lipopolysaccharides co-treated with Ranitidine] results in increased expression of SLK mRNA] (PMID 16401727)
- [Lipopolysaccharides co-treated with Ranitidine] results in increased expression of SLK mRNA (PMID 16401727)
- Lipopolysaccharides promotes the reaction [Thioacetamide results in increased expression of SMAD2 mRNA] (PMID 17621560)
- [Galactosamine co-treated with Lipopolysaccharides] results in decreased expression of SOD1 mRNA (PMID 21401295)
- Antimycin A inhibits the reaction [Lipopolysaccharides results in increased expression of SOD2 mRNA] (PMID 11264281)
- Ascorbic Acid inhibits the reaction [Lipopolysaccharides results in increased expression of SOD2 mRNA] (PMID 15612528)
- Curcumin inhibits the reaction [[Lipopolysaccharides co-treated with Tobacco Smoke Pollution] results in decreased activity of SOD2 protein] (PMID 28951138)
- ganoderic acid A inhibits the reaction [Lipopolysaccharides results in decreased expression of SOD2 protein] (PMID 39111524)
- [Lipopolysaccharides co-treated with Tobacco Smoke Pollution] results in decreased activity of SOD2 protein (PMID 28951138)
- Lipopolysaccharides inhibits the reaction [Pertussis Toxin results in decreased expression of SOD2 protein] (PMID 8200984)
- Apigenin inhibits the reaction [Lipopolysaccharides results in increased expression of SPHK1 protein] (PMID 25557508)
- Ranitidine promotes the reaction [Lipopolysaccharides results in increased expression of SPHK1 mRNA] (PMID 16415329)
- Acetylcysteine inhibits the reaction [Lipopolysaccharides results in increased expression of SQSTM1 protein] (PMID 39031462)
- benzyloxycarbonyl-isoleucyl-glutamyl-threonyl-aspartic acid fluoromethyl ketone inhibits the reaction [Lipopolysaccharides results in increased expression of SQSTM1 protein] (PMID 39031462)
- ethyl 6-(N-(2-chloro-4-fluorophenyl)sulfamoyl)cyclohex-1-ene-1-carboxylate inhibits the reaction [Lipopolysaccharides results in increased expression of SREBF2 protein] (PMID 33677747)
- 15-deoxy-delta(12,14)-prostaglandin J2 inhibits the reaction [Lipopolysaccharides results in increased phosphorylation of STAT1 protein] (PMID 12584205)
- Rosiglitazone inhibits the reaction [Lipopolysaccharides results in increased phosphorylation of STAT1 protein] (PMID 12584205)
- Sevoflurane inhibits the reaction [Lipopolysaccharides results in increased expression of STAT1 mRNA] (PMID 32147387)
- Sevoflurane inhibits the reaction [Lipopolysaccharides results in increased expression of STAT1 protein] (PMID 32147387)
- 15-deoxy-delta(12,14)-prostaglandin J2 inhibits the reaction [Lipopolysaccharides results in increased phosphorylation of STAT3 protein] (PMID 12584205)
- loganin inhibits the reaction [Lipopolysaccharides results in increased expression of STAT3 protein] (PMID 35279615)
- morroniside inhibits the reaction [Lipopolysaccharides results in increased expression of STAT3 protein] (PMID 35279615)
- Rosiglitazone inhibits the reaction [Lipopolysaccharides results in increased phosphorylation of STAT3 protein] (PMID 12584205)
- 1,3-dimethylthiourea inhibits the reaction [Lipopolysaccharides results in increased expression of TAC1 mRNA] (PMID 12738685)
- Heparin inhibits the reaction [[Lipopolysaccharides co-treated with Ranitidine] results in increased expression of TFRC mRNA] (PMID 16401727)
- [Lipopolysaccharides co-treated with Ranitidine] results in increased expression of TFRC mRNA (PMID 16401727)
- bisphenol A diglycidyl ether inhibits the reaction [Curcumin inhibits the reaction [Lipopolysaccharides results in increased expression of TGFB1 protein]] (PMID 29480285)
- Calcitriol inhibits the reaction [[Lipopolysaccharides co-treated with Glucose] results in increased secretion of TGFB1 protein] (PMID 21788014)
- Curcumin inhibits the reaction [Lipopolysaccharides results in increased expression of TGFB1 protein] (PMID 29480285)
- gossypin inhibits the reaction [Lipopolysaccharides results in increased expression of TGFB1 protein] (PMID 37148149)
- [Lipopolysaccharides co-treated with Aminoimidazole Carboxamide analog] results in increased expression of TGFB1 protein (PMID 19853624)
- [Lipopolysaccharides co-treated with Glucose] results in increased secretion of TGFB1 protein (PMID 21788014)
- Lipopolysaccharides inhibits the reaction [Thioacetamide results in increased expression of TGFB1 mRNA] (PMID 17621560)
- Rutin inhibits the reaction [Lipopolysaccharides results in increased expression of TGFB1 mRNA] (PMID 28693884)
- [Thioacetamide co-treated with Lipopolysaccharides] results in increased expression of TGFBR1 mRNA (PMID 17621560)
- [Thioacetamide co-treated with Lipopolysaccharides] results in decreased expression of TGFBR2 mRNA (PMID 17621560)
- [Thioacetamide co-treated with Lipopolysaccharides] results in decreased expression of TGFBR2 protein (PMID 17621560)
- Lipopolysaccharides results in increased phosphorylation of and results in increased activity of TH protein (PMID 23483921)
- [sodium arsenite co-treated with Lipopolysaccharides] results in increased expression of TIMP1 mRNA (PMID 35963424)
- [kaempferol inhibits the reaction [Lipopolysaccharides co-treated with TNF protein]] which results in decreased expression of TJP1 protein (PMID 36049518)
- Lactulose inhibits the reaction [[Thioacetamide co-treated with Galactosamine co-treated with Lipopolysaccharides] results in decreased expression of TJP1 mRNA] (PMID 36414212)
- Lactulose inhibits the reaction [[Thioacetamide co-treated with Galactosamine co-treated with Lipopolysaccharides] results in decreased expression of TJP1 protein] (PMID 36414212)
- [Lipopolysaccharides co-treated with TNF protein] results in decreased expression of TJP1 protein (PMID 36049518)
- qingdu inhibits the reaction [[Thioacetamide co-treated with Galactosamine co-treated with Lipopolysaccharides] results in decreased expression of TJP1 mRNA] (PMID 36414212)
- qingdu inhibits the reaction [[Thioacetamide co-treated with Galactosamine co-treated with Lipopolysaccharides] results in decreased expression of TJP1 protein] (PMID 36414212)
- [Thioacetamide co-treated with Galactosamine co-treated with Lipopolysaccharides] results in decreased expression of TJP1 mRNA (PMID 36414212)
- [Thioacetamide co-treated with Galactosamine co-treated with Lipopolysaccharides] results in decreased expression of TJP1 protein (PMID 36414212)
- [Lipopolysaccharides co-treated with Titanium] results in increased expression of TLR2 mRNA (PMID 21308757)
- tributyrin inhibits the reaction [Lipopolysaccharides results in increased expression of TLR2 mRNA] (PMID 21051124)
- alisol B 23-acetate inhibits the reaction [Lipopolysaccharides results in increased expression of TLR4 protein] (PMID 31707400)
- baicalin inhibits the reaction [Lipopolysaccharides results in increased expression of TLR4 protein] (PMID 24312512)
- Chlorpyrifos promotes the reaction [Lipopolysaccharides results in increased expression of TLR4 protein] (PMID 30236991)
- cordycepin inhibits the reaction [Lipopolysaccharides results in increased expression of TLR4 protein] (PMID 29702279)
- ethyl 6-(N-(2-chloro-4-fluorophenyl)sulfamoyl)cyclohex-1-ene-1-carboxylate inhibits the reaction [Lipopolysaccharides results in increased expression of TLR4 protein] (PMID 34041764)
- Formaldehyde inhibits the reaction [Lipopolysaccharides results in increased expression of TLR4 mRNA] (PMID 25845602, 27020608)
- Hydrogen inhibits the reaction [Chlorpyrifos promotes the reaction [Lipopolysaccharides results in increased expression of TLR4 protein]] (PMID 30236991)
- Hydroxyethyl Starch Derivatives inhibits the reaction [Lipopolysaccharides results in increased expression of TLR4 mRNA] (PMID 21415432)
- kaempferol-3-O-rutinoside inhibits the reaction [Lipopolysaccharides results in increased expression of TLR4 protein] (PMID 34041764)
- [Lipopolysaccharides co-treated with sodium bisulfide] results in increased expression of TLR4 mRNA (PMID 21910595)
- [Lipopolysaccharides co-treated with sodium bisulfide] results in increased expression of TLR4 protein (PMID 21910595)
- [Lipopolysaccharides co-treated with Titanium] results in decreased expression of TLR4 mRNA (PMID 21308757)
- Lipopolysaccharides inhibits the reaction [Omeprazole inhibits the reaction [Cisplatin results in increased expression of TLR4 protein]] (PMID 32418911)
- Lipopolysaccharides promotes the reaction [Carbon Tetrachloride results in increased expression of TLR4 protein] (PMID 17504260)
- Lipopolysaccharides promotes the reaction [Oxygen deficiency results in increased expression of TLR4 mRNA] (PMID 23082119)
- platycodin D inhibits the reaction [Lipopolysaccharides affects the localization of TLR4 protein] (PMID 29375565)
- prolinedithiocarbamate inhibits the reaction [Lipopolysaccharides promotes the reaction [Oxygen deficiency results in increased expression of TLR4 mRNA]] (PMID 23082119)
- salvianolic acid B inhibits the reaction [Lipopolysaccharides results in increased expression of TLR4 mRNA] (PMID 22101700)
- salvianolic acid B inhibits the reaction [Lipopolysaccharides results in increased expression of TLR4 protein] (PMID 22101700)
- Sialic Acids inhibits the reaction [Lipopolysaccharides results in increased expression of TLR4 protein] (PMID 24973090)
- [Lipopolysaccharides co-treated with Titanium] results in decreased expression of TLR5 mRNA (PMID 21308757)
- [Lipopolysaccharides co-treated with Titanium] results in decreased expression of TLR9 mRNA (PMID 21308757)
- 1-(2-(1-adamantyl)ethyl)-1-pentyl-3-(3-(4-pyridyl)propyl)urea inhibits the reaction [Lipopolysaccharides results in increased expression of TNF protein] (PMID 18508045)
- 1,3-bis(4-hydroxyphenyl)-4-methyl-5-(4-(2-piperidinylethoxy)phenol)-1H-pyrazole inhibits the reaction [notoginsenoside R1 inhibits the reaction [Lipopolysaccharides results in increased expression of TNF mRNA]] (PMID 25738436)
